PurR - Enterobacteriales
Enterobacteriales, RegPrecise 3

Biological process: Purine metabolism
Effector: Hypoxanthine; Guanine
Regulator family: LacI
Regulator type: Transcription factor
Regulation mode: repressor
Genomes: Salmonella typhimurium LT2 (36 genes); Yersinia pestis KIM (30 genes); Erwinia carotovora subsp. atroseptica SCRI1043 (31 genes); Photorhabdus luminescens subsp. laumondii TTO1 (25 genes); Klebsiella pneumoniae subsp. pneumoniae MGH 78578 (39 genes); Citrobacter koseri ATCC BAA-895 (38 genes); Serratia proteamaculans 568 (33 genes); Enterobacter sp. 638 (39 genes); Edwardsiella tarda EIB202 (26 genes); Escherichia coli str. K-12 substr. MG1655 (42 genes); Proteus mirabilis HI4320 (34 genes); Erwinia amylovora ATCC 49946 (34 genes)
Most common sites: ACGCAAACGTTTTCGT, ACGCAAACGGTTTCGT, ACGCAACCGTTTTCCT, ACGCAAACGTTTTCTT, TCGCAAACGTTTGCTT, AAGAAAACGTTTTCGC

Regulated gene orthologs, most conserved first:
- purH (phosphoribosylaminoimidazolecarboxamide formyltransferase / IMP cyclohydrolase): 12 of 12 genomes (STM4176, y0502, ECA0241, plu0495, KPN_04388, CKO_02983, Spro_0293, Ent638_0216, ETAE_0186, b4006, PMI2768, EAM_0249)
- purD (phosphoribosylamine--glycine ligase): 12 of 12 genomes (STM4175, y0501, ECA0240, plu0494, KPN_04387, CKO_02984, Spro_0292, Ent638_0215, ETAE_0185, b4005, PMI2769, EAM_0248)
- prs (ribose-phosphate pyrophosphokinase): 12 of 12 genomes (STM1780, y2295, ECA2186, plu2066, KPN_02238, CKO_01271, Spro_1986, Ent638_2341, ETAE_1402, b1207, PMI1083, EAM_1582)
- xanP (xanthine/uracil permease, NCS2 family): 12 of 12 genomes (STM3747, y0107, ECA0035, plu0247, KPN_04013, CKO_05111, Spro_4873, Ent638_0073, ETAE_0025, b3654, PMI2868, EAM_0040)
- purE (phosphoribosylaminoimidazole carboxylase catalytic subunit): 12 of 12 genomes (STM0534, y1103, ECA3156, plu3807, KPN_00478, CKO_02635, Spro_1163, Ent638_0977, ETAE_2700, b0523, PMI2161, EAM_1060)
- purK (phosphoribosylaminoimidazole carboxylase ATPase subunit): 12 of 12 genomes (STM0533, y1102, ECA3157, plu3808, KPN_00477, CKO_02636, Spro_1162, Ent638_0976, ETAE_2701, b0522, PMI2162, EAM_1059)
- purM (phosphoribosylformylglycinamidine cyclo-ligase): 12 of 12 genomes (STM2499.S, y1407, ECA1254, plu2760, KPN_02824, CKO_00291, Spro_3524, Ent638_2988, ETAE_1086, b2499, PMI1575, EAM_2441)
- yjcD (putative xanthine/uracil permease): 12 of 12 genomes (STM4268, y0239, ECA0783, plu4423, KPN_04465, CKO_03825, Spro_4431, Ent638_0269, ETAE_3163, b4064, PMI3524, EAM_0319)
- purL (phosphoribosylformylglycinamidine synthase): 12 of 12 genomes (STM2565, y1309, ECA3258, plu3317, KPN_02882, CKO_00226, Spro_3654, Ent638_3042, ETAE_0774, b2557, PMI1875, EAM_2502)
- guaB (inosine-5'-monophosphate dehydrogenase): 12 of 12 genomes (STM2511, y1362, ECA3209, plu2713, KPN_02834, CKO_00279, Spro_3596, Ent638_2999, ETAE_2787, b2508, PMI1546, EAM_2465)
- guaA (GMP synthase): 12 of 12 genomes (STM2510, y1363, ECA3208, plu2712, KPN_02833, CKO_00280, Spro_3595, Ent638_2998, ETAE_2786, b2507, PMI1545, EAM_2464)
- glyA (serine/glycine hydroxymethyltransferase): 12 of 12 genomes (STM2555, y1322, ECA3250, plu3291, KPN_02876, CKO_00237, Spro_3638, Ent638_3036, ETAE_2821, b2551, PMI1867, EAM_2497)
- purB (adenylosuccinate lyase): 12 of 12 genomes (STM1232, y1797, ECA2444, plu2806, KPN_01139, CKO_01840, Spro_2020, Ent638_1644, ETAE_2056, b1131, PMI0886, EAM_1515)
- cvpA (membrane protein required for colicin V production): 11 of 12 genomes (STM2363, y1604, ECA3053, plu3168, KPN_02703, CKO_00473, Spro_3329, Ent638_2862, b2313, PMI1784, EAM_2319)
- purF (amidophosphoribosyltransferase): 11 of 12 genomes (STM2362, y1605, ECA3052, plu3167, KPN_02702, CKO_00474, Spro_3328, Ent638_2861, b2312, PMI1783, EAM_2318)
- purN (phosphoribosylglycinamide formyltransferase 1): 11 of 12 genomes (STM2500, y1406, ECA1253, plu2761, KPN_02825, Spro_3525, Ent638_2989, ETAE_1085, b2500, PMI1576, EAM_2442)
- purT (phosphoribosylglycinamide formyltransferase 2): 11 of 12 genomes (STM1883, y2533, ECA2477, KPN_02364, CKO_01117, Spro_2805, Ent638_2418, ETAE_1838, b1849, PMI2187, EAM_1994)
- yhhQ (conserved inner membrane protein): 11 of 12 genomes (STM3579, y0408, ECA4354, KPN_03837, CKO_04901, Spro_0204, Ent638_3878, ETAE_0019, b3471, PMI3596, EAM_3301)
- serA (D-3-phosphoglycerate dehydrogenase): 11 of 12 genomes (STM3062, y3301, ECA3905, plu3605, KPN_03348, CKO_04278, Spro_3923, Ent638_3332, b2913, PMI2031, EAM_2798)
- pyrD (dihydroorotate dehydrogenase): 11 of 12 genomes (STM1058, y2755, ECA2538, KPN_00974, CKO_02123, Spro_1740, Ent638_1457, ETAE_1248, b0945, PMI0771, EAM_1366)
- purR (purine nucleotide synthesis repressor): 10 of 12 genomes (STM1430, y1950, ECA1925, KPN_01996, CKO_01672, Spro_2195, Ent638_1789, ETAE_1674, b1658, EAM_1663)
- carA (carbamoyl-phosphate synthase small subunit): 10 of 12 genomes (STM0066, y3693, ECA3871, KPN_00040, CKO_03351, Spro_0713, Ent638_0591, b0032, PMI0020, EAM_0660)
- carB (carbamoyl-phosphate synthase large subunit): 10 of 12 genomes (STM0067, y3692, ECA3870, KPN_00041, CKO_03350, Spro_0714, Ent638_0592, b0033, PMI0021, EAM_0661)
- gcvH (Glycine cleavage system, aminomethyl moiety carrier protein): 10 of 12 genomes (STM3054, y3293, plu3597, KPN_03340, CKO_04268, Spro_3915, Ent638_3323, b2904, PMI2020, EAM_2790)
- purA (adenylosuccinate synthetase): 9 of 12 genomes (STM4366, ECA3929, KPN_04576, CKO_03657, Spro_0436, Ent638_0360, ETAE_0358, b4177, EAM_0441)
- tsx (nucleoside-specific channel-forming protein): 9 of 12 genomes (STM0413, ECA3796, KPN_00363, CKO_02750, Spro_2072, Ent638_0879, ETAE_2935, b0411, EAM_2589)
- purP (high affinity adenine permease): 9 of 12 genomes (STM3851.S, ECA4464, KPN_04124, Spro_0021, Ent638_4143, ETAE_3545, b3714, PMI2915, EAM_3460)
- gcvT (Glycine cleavage system, aminomethyltransferase (EC 2.1.2.10)): 9 of 12 genomes (STM3055, y3294, plu3598, KPN_03341, CKO_04269, Spro_3916, Ent638_3324, b2905, EAM_2791)
- gcvP (Glycine cleavage system, glycine decarboxylating dehydrogenase (EC 1.4.4.2)): 9 of 12 genomes (STM3053, y3292, plu3596, KPN_03339, Spro_3914, Ent638_3322, b2903, PMI2019, EAM_2789)
- pyrB (aspartate carbamoyltransferase catalytic subunit): 9 of 12 genomes (y0161, ECA0382, KPN_04657, Spro_0545, Ent638_0447, ETAE_3125, b4245, PMI3455, EAM_3054)
- pyrI (aspartate carbamoyltransferase, regulatory subunit): 9 of 12 genomes (y0162, ECA0381, KPN_04656, Spro_0544, Ent638_0446, ETAE_3124, b4244, PMI3454, EAM_3055)
- ubiX (3-octaprenyl-4-hydroxybenzoate decarboxylase): 9 of 12 genomes (ECA3051, plu3166, KPN_02701, CKO_00475, Spro_3327, Ent638_2860, b2311, PMI1782, EAM_2317)
- purC (phosphoribosylaminoimidazole-succinocarboxamidesynthase): 8 of 12 genomes (STM2487, KPN_02810, CKO_00311, Spro_3507, Ent638_2972, ETAE_1098, b2476, EAM_2430)
- ydiJ (predicted FAD-linked oxidoreductase): 8 of 12 genomes (STM1365, ECA1856, plu2626, KPN_02158, CKO_01722, Ent638_1747, b1687, EAM_1648)
- pyrC (dihydroorotase): 6 of 12 genomes (STM1163, KPN_01074, CKO_02001, Ent638_1576, b1062, PMI1678)
- folD (5,10-methylene-tetrahydrofolate dehydrogenase): 6 of 12 genomes (STM0542, y1110, plu4317, KPN_00484, CKO_02629, PMI2155)
- ybcJ (hypothetical protein): 6 of 12 genomes (STM0541, y1109, plu4316, KPN_00483, CKO_02630, PMI2156)
- ydiI (thioesterase superfamily protein): 6 of 12 genomes (ECA1857, plu2625, KPN_02157, CKO_01721, Ent638_1748, b1686)
- glnB (nitrogen regulatory protein P-II): 5 of 12 genomes (KPN_02878, CKO_00234, Ent638_3038, b2553, PMI1870)
- codB (cytosine permease): 4 of 12 genomes (STM3333, ETAE_3253, b0336, PMI1458)
- codA (cytosine deaminase): 4 of 12 genomes (STM3334, ETAE_3252, b0337, PMI1457)
- speA (Biosynthetic arginine decarboxylase (EC 4.1.1.19)): 3 of 12 genomes (CKO_04316, Ent638_3344, b2938)
- speB (Agmatinase (EC 3.5.3.11)): 3 of 12 genomes (CKO_04314, Ent638_3343, b2937)
- CKO_04315 (Hypothetical protein): 1 of 12 genomes (CKO_04315)
- pyrL (pyrBI operon leader peptide): 1 of 12 genomes (b4246)
